Organism: Homo sapiens
Source: ICELLNET, functional category of intercellular communication
Parent category: ligand

Members (6):
1. CD274, CD80, HHLA2, ICOSLG, NCR3LG1, PDCD1LG2

Category: checkpoint b7